Category: Familial hemophagocytic lymphohistiocytosis
Organism: Homo sapiens
Source: UniProt keyword, keyword

Members (3):
PRF1, STX11, UNC13D